EC 2.7.7.19: polynucleotide adenylyltransferase (BRENDA) (part 4 of 5)
Reaction: ATP + RNAn = diphosphate + RNAn+1

Protein in Rattus norvegicus: studied in [Mans 1971, Edmonds 1982, Rose 1976a, Abraham 1978, Rose 1975, Kurl 1988, Antoniades 1978, Jacob 1974a, Jacob 1974b, Rose 1976b, Koch 1978]
Reaction and mechanism in Rattus norvegicus: ATP + RNAn = diphosphate + RNAn+3'-A (mechanism) [Edmonds 1982]
Natural substrates and products in Rattus norvegicus: ATP + RNA -> ? (overview of biological function) [Edmonds 1982]; ATP + RNA -> ? (synthetic and hydrolytic activities are functions of the same molecule, the level of adenine nucleotides regulates synthesis and degradation of poly(A), the hydrolytic reaction is responsible for poly(A) shortening or turnover, poly(A) itself is a storage form of adenine nucleotides) [Abraham 1978]; ATP + RNA -> ? (2 enzymes participate in the polyadenylation of chromosomal RNA, by a coupled mechanism, the chromatin bound enzyme adds 120-130 adenosine nucleotides to chromosomal RNA, the nucleoplasmic enzyme completes the polyadenylation by adding 80-90 more AMP units to the polyadenylated end) [Antoniades 1978]
Substrates and products in Rattus norvegicus: ATP + RNA -> diphosphate + RNA(A)n (highly specific for ATP) [Mans 1971, Edmonds 1982, Rose 1976a, Antoniades 1978]; ATP + RNA -> diphosphate + RNA(A)n (primer: mixture of tRNA) [Mans 1971]; ATP + RNA -> diphosphate + RNA(A)n (primer required) [Mans 1971, Edmonds 1982, Rose 1976a, Kurl 1988, Antoniades 1978, Jacob 1974a, Jacob 1974b, Rose 1976b, Koch 1978]; ATP + RNA -> diphosphate + RNA(A)n (catalyzes the synthesis of polyadenylate linked to the 3'-hydroxyl end of the terminal nucleoside of an RNA primer) [Mans 1971]; ATP + RNA -> diphosphate + RNA(A)n (primer: tRNA lacking terminal adenosine) [Mans 1971]; ATP + RNA -> diphosphate + RNA(A)n (ATP is utilized 2000-fold more than any other nucleoside triphosphate tested) [Mans 1971]; ATP + RNA -> diphosphate + RNA(A)n (primer: methionyl-tRNA) [Mans 1971]; ATP + RNA -> diphosphate + RNA(A)n (Mn2+-activated enzymes are indifferent to primer length) [Edmonds 1982]; ATP + RNA -> diphosphate + RNA(A)n (no specificity for the 3'-terminal nucleotides) [Edmonds 1982]; ATP + RNA -> diphosphate + RNA(A)n (other nucleotides polymerized at less than 1% of the ATP rate) [Edmonds 1982]; ATP + RNA -> diphosphate + RNA(A)n (rather low specificity for primer) [Edmonds 1982]; overview on substrates and primers [Edmonds 1982]; ATP + RNA <=> diphosphate + RNA(A)n (primer required; product: AMP is the predominant product of the hydrolysis, ADP and ATP are also formed) [Abraham 1978]; ATP + RNA <=> diphosphate + RNA(A)n (enzyme also catalyzes hydrolysis of poly(A); product: AMP is the predominant product of the hydrolysis, ADP and ATP are also formed) [Abraham 1978]; ATP + RNA <=> diphosphate + RNA(A)n (does not degrade poly(A) associated with poly(A)*poly(U) helical structure; product: AMP is the predominant product of the hydrolysis, ADP and ATP are also formed) [Abraham 1978]; ATP + RNA -> diphosphate + RNA(A)n (highly specific for ATP; product: average length of poly(A) formed is 600 nucleotides) [Rose 1975]; ATP + RNA -> diphosphate + RNA(A)n (primer required; product: average length of poly(A) formed is 600 nucleotides) [Rose 1975]; ATP + RNA -> diphosphate + RNA(A)n (poly(A) is the most effective primer; product: average length of poly(A) formed is 600 nucleotides) [Rose 1975]; ATP + RNA -> diphosphate + RNA(A)n (mitochondrial RNA at least five times more efficiently used than nuclear RNA; product: average length of poly(A) formed is 600 nucleotides) [Rose 1975]; ATP + RNA -> diphosphate + RNA(A)n (chromatin enzyme uses chromosomal RNA as primer, enzyme from nucleoplasm uses poly(A) and hnRNA isolated from chromatin as primer) [Antoniades 1978]
Metals and ions in Rattus norvegicus: Mg2+ [Mans 1971]; Mn2+ [Mans 1971]; Mg2+ (divalent cation requirement may be fulfilled by Mn2+, Mg2+ or a combination of the two depending on the source of the enzyme) [Edmonds 1982]; Mn2+ (divalent cation requirement may be fulfilled by Mn2+, Mg2+ or a combination of the two depending on the source of the enzyme) [Edmonds 1982]; overview: ion requirements, poly(A) polymerases purified from different sources, and in some cases even from the same source, respond differently to the presence of Mg2+ and Mn2+ [Edmonds 1982]; KCl (maximal stimulation at 40 mM, inhibition above 250 mM) [Rose 1976a]; Mg2+ (10% of the activity with Mn2+) [Rose 1976a]; Mn2+ (absolute requirement) [Rose 1976a]; Mn2+ (optimal concentration: 0.25-0.75 mM) [Rose 1976a]; Mg2+ (more active in presence of Mn2+ than Mg2+) [Abraham 1978, Rose 1975, Kurl 1988]; Mn2+ (more active in presence of Mn2+ than Mg2+) [Abraham 1978, Rose 1975, Kurl 1988]; Mn2+ (optimal concentration: 0.50-0.75 mM) [Abraham 1978]; KCl (maximal activity at 33 mM, inhibition above 150 mM) [Rose 1975]; Mn2+ (required) [Rose 1975]; Mn2+ (optimal concentration: 0.25-1.0 mM) [Rose 1975]; NH4+ (maximal activity at 33 mM, inhibition above 150 mM) [Rose 1975]; Mg2+ (optimal concentration: 8-10 mM, polymerase I from chromatin, polymerase II from nucleoplasm is inactive in presence of Mg2+) [Antoniades 1978]; Mn2+ (optimal concentration: 0.8 mM (polymerase I and II)) [Antoniades 1978]; low ionic strength required for maximal activity [Antoniades 1978]
Inhibitors (-) in Rattus norvegicus: PO43- [Mans 1971]; SO42- [Mans 1971]; 2'-dATP [Edmonds 1982, Koch 1978]; 3'-dATP [Edmonds 1982, Koch 1978]; CTP [Edmonds 1982]; diphosphate (noncompetitive to ATP and primer) [Edmonds 1982]; GTP [Edmonds 1982]; K+ (above 50 mM; KCl) [Edmonds 1982]; overview [Edmonds 1982]; N-ethylmaleimide (inhibits Mn2+-activated enzyme) [Edmonds 1982]; Na+ (above 50 mM; NaCl) [Edmonds 1982]; phosphate (not: rat liver nuclear enzyme) [Edmonds 1982]; polyamines [Edmonds 1982, Rose 1976b]; Proflavine (only at very high levels) [Edmonds 1982]; rifamycin AF/013 (O-n-octyloxime of 3-formylrifamycin SV) [Edmonds 1982, Rose 1975, Kurl 1988, Jacob 1974a]; spermine (inhibition if poly(A), nuclear RNA, or tRNA serves as primer, not with short oligonucleotide primers such as (Ap)3A) [Edmonds 1982, Rose 1976b]; UTP [Edmonds 1982]; alpha-Amanitin [Rose 1976a]; ATP (hepatoma enzyme less effective to substrate inhibition than liver enzyme) [Rose 1976a]; Cordycepin 5'-triphosphate [Rose 1976a, Kurl 1988]; diphosphate [Rose 1976a, Rose 1975]; K+ (KCl; maximal stimulation at 40 mM, inhibition above 250 mM) [Rose 1976a]; N-ethylmaleimide [Rose 1976a]; Pancreatic ribonuclease [Rose 1976a]; Rose bengal [Rose 1976a]; ADP (inhibits hydrolytic reaction) [Abraham 1978]; AMP (inhibits hydrolytic reaction) [Abraham 1978]; ATP (inhibits hydrolytic reaction) [Abraham 1978]; not inhibitory: alpha-amanitin [Rose 1975]; NH4+ (ammonium sulfate; maximal activity at 33 mM, inhibition above 150 mM) [Rose 1975]; 1,10-phenanthroline [Kurl 1988]; adenosine 5'-(alpha,beta-methylenetriphosphate) [Kurl 1988]; Na2HPO4 (dibasic sodium phosphate) [Kurl 1988]; Proflavine [Kurl 1988]; Sodium vanadate [Kurl 1988]; spermine [Kurl 1988]; 3'-Acetyl-1'-benzyl-2'-methylpyrrolo[3,2-C]4-deoxyrifamycin [Jacob 1974a]; 3-(4-Benzyl-2,6-dimethyl piperazinoiminomethyl)rifamycin SV [Jacob 1974a]; 3-(4-Ethylpiperazinoiminomethyl) rifamycin SV [Jacob 1974a]; not inhibitory: 3-formalrifamycin SV:o-methyloxime; not inhibitory: 4-(dimethylamino)-4-deoxyrifamycin SV [Jacob 1974a]; Rifamycin B:N,N-diethylamide [Jacob 1974a]; Rifamycin B:N,N-dipentylamide [Jacob 1974a]; rifamycin SV [Jacob 1974a]; putrescine [Rose 1976b]; spermidine [Rose 1976b]
KM in Rattus norvegicus: 0.07 mM for ATP [Edmonds 1982]; 0.07 mM for ATP (37°C, pH 8.0) [Rose 1976a]; 0.15 mM for ATP (37°C, pH 8.0) [Rose 1976a]; 0.028 mM for ATP (37°C, pH 8.0) [Rose 1975]
Localisation in Rattus norvegicus: nucleus [Edmonds 1982, Rose 1976a, Kurl 1988, Rose 1976b, Koch 1978]; mitochondrion [Rose 1975, Jacob 1974a, Jacob 1974b]; nuclear envelope [Kurl 1988]; nucleus (2 forms: one from chromatin and one from nucleoplasm) [Antoniades 1978]
Source tissue in Rattus norvegicus: liver [Mans 1971, Edmonds 1982, Rose 1976a, Abraham 1978, Kurl 1988, Antoniades 1978, Jacob 1974a, Jacob 1974b, Rose 1976b, Koch 1978]; hepatoma cell [Edmonds 1982]; hepatoma cell (Morris hepatoma tumor cells 3924A) [Rose 1976a, Rose 1975]; hepatoma cell (Morris hepatomas 3924A and 7777, relative lack of poly(A) polymerase activity is partly due to decreased level of this enzyme in the tumors, but largely due to the nonavailability of the primer-binding sites on the solubilized enzyme and to occupation of the available binding sites with an ineffective primer) [Jacob 1974b]
Post-translational modification in Rattus norvegicus: glycoprotein [Kurl 1988]
Subunits in Rattus norvegicus: x * 60000, hepatoma enzyme, SDS-PAGE [Edmonds 1982, Rose 1976a]; x * 48000, rat liver nucleoplasm, denaturing gel electrophoresis [Edmonds 1982]; monomer [Edmonds 1982]; x * 48000, liver enzyme, SDS-PAGE [Rose 1976a]; monomer (1 * 60000, SDS-PAGE) [Rose 1975]; monomer (1 * 64000, SDS-PAGE) [Kurl 1988]
Molecular weight in Rattus norvegicus: 48000 Da (x * 48000, rat liver nucleoplasm, denaturing gel electrophoresis) [Edmonds 1982]; 60000 Da [Edmonds 1982]; 48000 Da (x * 48000, liver enzyme, SDS-PAGE) [Rose 1976a]; 60000 Da (x * 60000, hepatoma enzyme, SDS-PAGE) [Rose 1976a]; 60000 Da (mitochondria, glycerol density gradient centrifugation) [Rose 1975]; 64000 Da (1 * 64000, SDS-PAGE) [Kurl 1988]
pH optimum in Rattus norvegicus: 6.4-8 (in presence of Mn2+) [Abraham 1978]; 7.8-8.2 [Rose 1975]; 8 (polymerase II (nucleoplasm)) [Antoniades 1978]; 8.5 (polymerase I (chromatin)) [Antoniades 1978]
pH range in Rattus norvegicus: 7-9 (active in this range) [Edmonds 1982]
Storage in Rattus norvegicus: -90°C, 50% glycerol, stable for 4 weeks, about 40% loss of activity after 5 months [Rose 1975]
Purification in Rattus norvegicus: overview: purification methods [Edmonds 1982]; 2 forms, one from chromatin and one from nucleoplasm [Antoniades 1978]

Protein in Vaccinia virus: studied in [Edmonds 1982, Moss 1975, Nevins 1977, Yoshizawa 2007, Moure 2006]
Reaction and mechanism in Vaccinia virus: ATP + RNAn = diphosphate + RNAn+3'-A (mechanism) [Edmonds 1982]; ATP + RNAn = diphosphate + RNAn+3'-A (non-uniform isomerization of the polymerase-primer complex with time consistent with a discontinuous (saltatory) translocation mechanism. Three distinct translocatory phases can be discerned: a -10(U)-binding site forward movement, a -27/-26(UU)-binding site jump to -10, then a -27/-26(UU)-binding site movement further downstream. Poly(A) tail elongation shows no apparent pauses during these isomerizations) [Yoshizawa 2007]
Natural substrates and products in Vaccinia virus: ATP + RNA -> ? (overview of biological function) [Edmonds 1982]
Substrates and products in Vaccinia virus: ATP + RNA -> diphosphate + RNA(A)n (highly specific for ATP) [Edmonds 1982, Moss 1975]; ATP + RNA -> diphosphate + RNA(A)n (Mn2+-activated enzymes are indifferent to primer length) [Edmonds 1982]; ATP + RNA -> diphosphate + RNA(A)n (primer required) [Edmonds 1982, Moss 1975, Nevins 1977]; ATP + RNA -> diphosphate + RNA(A)n (no specificity for the 3'-terminal nucleotides) [Edmonds 1982]; ATP + RNA -> diphosphate + RNA(A)n (other nucleotides polymerized at less than 1% of the ATP rate) [Edmonds 1982]; ATP + RNA -> diphosphate + RNA(A)n (rather low specificity for primer) [Edmonds 1982]; overview on substrates and primers [Edmonds 1982]; ATP + RNA -> diphosphate + RNA(A)n (minimum effective primer length is 4 to 6 nucleotides) [Moss 1975]; ATP + RNA -> diphosphate + RNA(A)n (human nuclear enzyme and Vaccinia virus enzyme are able to use both RNA and oligo(A) as primer, human cytoplasmic enzyme is able to use RNA but not oligo(A)) [Nevins 1977]; ATP + RNA -> diphosphate + RNA(A)n [Yoshizawa 2007]
Metals and ions in Vaccinia virus: Mg2+ (divalent cation requirement may be fulfilled by Mn2+, Mg2+ or a combination of the two depending on the source of the enzyme) [Edmonds 1982]; Mn2+ (divalent cation requirement may be fulfilled by Mn2+, Mg2+ or a combination of the two depending on the source of the enzyme) [Edmonds 1982]; overview: ion requirements, poly(A) polymerases purified from different sources, and in some cases even from the same source, respond differently to the presence of Mg2+ and Mn2+ [Edmonds 1982]; Mg2+ (more active in presence of Mn2+ than Mg2+) [Moss 1975]; Mn2+ (more active in presence of Mn2+ than Mg2+) [Moss 1975]; Mg2+ (Vaccinia virus enzyme is stimulated by Mn2+ and also by Mg2+) [Nevins 1977]; Mn2+ (Vaccinia virus enzyme is stimulated by Mn2+ and also by Mg2+) [Nevins 1977]
Inhibitors (-) in Vaccinia virus: 2'-dATP [Edmonds 1982]; 3'-dATP [Edmonds 1982]; CTP [Edmonds 1982]; diphosphate (noncompetitive to ATP and primer) [Edmonds 1982]; GTP [Edmonds 1982]; K+ (above 50 mM; KCl) [Edmonds 1982]; overview [Edmonds 1982]; Na+ (above 50 mM; NaCl) [Edmonds 1982]; polyamines [Edmonds 1982]; Proflavine (only at very high levels) [Edmonds 1982]; rifamycin AF/013 (O-n-octyloxime of 3-formylrifamycin SV) [Edmonds 1982]; UTP [Edmonds 1982]; Na+ (0.1 M; NaCl) [Moss 1975]
Localisation in Vaccinia virus: viral nucleocapsid [Edmonds 1982, Moss 1975]
Subunits in Vaccinia virus: dimer (1 * 51000 + 1 * 35000, SDS-PAGE) [Moss 1975]; dimer (1 * 37000 + 1 * 57000, SDS-PAGE) [Nevins 1977]
Molecular weight in Vaccinia virus: 70000 Da (enzyme from infected cytoplasm, glycerol density gradient sedimentation) [Edmonds 1982, Nevins 1977]; 80000 Da (sucrose density gradient sedimentation) [Edmonds 1982, Moss 1975]; 35000 Da (1 * 51000 + 1 * 35000, SDS-PAGE) [Moss 1975]; 51000 Da (1 * 51000 + 1 * 35000, SDS-PAGE) [Moss 1975]; 37000 Da (1 * 37000 + 1 * 57000, SDS-PAGE) [Nevins 1977]; 57000 Da (1 * 37000 + 1 * 57000, SDS-PAGE) [Nevins 1977]
pH optimum in Vaccinia virus: 8.6 [Moss 1975]; 8 (vaccinia virus enzyme, human, cytoplasmic Mn2+-dependent enzyme) [Nevins 1977]
pH range in Vaccinia virus: 7-9 (active in this range) [Edmonds 1982]; 8-10 (pH 8: about 40% of maximum activity, pH 10: about 50% of maximum activity) [Moss 1975]
Crystal structure in Vaccinia virus: ATP-gamma-S bound and unbound structures. Subunit VP55 residues of the active site make specific interactions with ATP-gamma-S. Concave surface of subunit VP55 docks the globular subunit VP39. Model of RNA primer binding shows that subunit VP39 functions as a processivity factor by partially enclosing the RNA primer at the heterodimer interface [Moure 2006]
Purification in Vaccinia virus: overview: purification methods [Edmonds 1982]
Names used in Vaccinia virus: PAP [Yoshizawa 2007]; poly(A) polymerase [Yoshizawa 2007]; VP55 [Yoshizawa 2007]

Protein in Arabidopsis thaliana: PAPS2 (O82312) [Hunt 2000]; PAPS2 (O82312), PAPS4 (Q7XJ91), PAPS3 (Q7XJ92), PAPS1 (Q9LMT2) [Addepalli 2004]; PAPS1 (Q9LMT2) [Trost 2014]; PAPS4 (Q8VYW1), PAPS1 (Q9LMT2) [Vi 2013]; PAPS2 (O82312), Q8YYW1, PAPS1 (Q9LMT2) (PAPS2 (O82312): ecotypes Landsberg erecta or Columbia-0; Q8YYW1: ecotypes Landsberg erecta or Columbia-0; PAPS1 (Q9LMT2): ecotypes Landsberg erecta or Columbia-0) [Czesnick 2016]; PAPS1 (Q9LMT2) (ecotype Col-0) [Zhang 2019]
Reaction and mechanism in Arabidopsis thaliana: ATP + RNAn = diphosphate + RNAn+3'-A (Arabidopsis possesses 4 genes for PAP, these genes are expressed at the level of mRNA in tissue-specific ways, transcripts from the four genes are alternatively spliced so as to yield mRNAs encoding highly truncated polypeptides) [Addepalli 2004]
Natural substrates and products in Arabidopsis thaliana: ATP + RNAn -> diphosphate + RNAn+1 [Czesnick 2016, Zhang 2019]
Substrates and products in Arabidopsis thaliana: ATP + RNA -> diphosphate + RNA(A)n [Hunt 2000]; ATP + RNAn -> diphosphate + RNAn+1 (in the assay ATP is added to a final concentration of 0.25 mM) [Addepalli 2004]
Metals and ions in Arabidopsis thaliana: Mg2+ (more active in presence of Mg2+ than Mn2+) [Hunt 2000]; Mn2+ (more active in presence of Mg2+ than Mn2+) [Hunt 2000]
Inhibitors (-) in Arabidopsis thaliana: dATP [Hunt 2000]; EDTA (100% inhibition at 0.5 mM) [Hunt 2000]; GTP [Hunt 2000]
Specific activity in Arabidopsis thaliana: ca. 17,000 U/mg Protein [Addepalli 2004]
Function in Arabidopsis thaliana: physiological function (isoform PAPS1 plays a role in the connection between organ identity and growth patterns. Overgrowth of PAPS1 mutant petals is due to increased recruitment of founder cells into early organ primordia. The leaf phenotype of PAPS1 mutants is dominated by a constitutive immune response that leads to increased resistance to the biotrophic oomycete Hyaloperonospora arabidopsidis and reflects activation of the salicylic acid-independent signalling pathway downstream of ENHANCED DISEASE SUSCEPTIBILITY1(EDS1)/PHYTOALEXIN DEFICIENT4 (PAD4)) [Trost 2014]; physiological function (a strong loss-of-function mutation in PAPS1 causes a male gametophytic defect, whereas a weak allele leads to reduced leaf growth that results in part from a constitutive pathogen response. Polyadenylation of SMALL AUXIN UP RNA (SAUR) mRNAs depends specifically on PAPS1 function. The resulting reduction in SAUR activity in PAPS1 mutants contributes to their reduced leaf growth) [Vi 2013]; physiological function (plants lacking both isoforms PAPS2 and PAPS4 function are viable with wild-type leaf growth) [Vi 2013]; malfunction (reduced isoform PAPS1 activity leads to flowering-time defects) [Czesnick 2016]; malfunction (reduced isoform PAPS4 activity leads to flowering-time defects) [Czesnick 2016]; physiological function (isoform PAPS promotes flowering in a partially redundant manner. The enzymes act antagonistically to isoform PAPS1, which delays the transition to flowering) [Czesnick 2016]; physiological function (isoform PAPS4 promotes flowering in a partially redundant manner. The enzyme acts antagonistically to isoform PAPS1, which delays the transition to flowering. Increased expression of isoform PAPS4 is sufficient to cause premature flowering) [Czesnick 2016]; malfunction (null mutations in isoform PAPS1 result in a male gametophytic defect) [Zhang 2019]; physiological function (isoform PAPS1 interacts with the RNA-directed DNA-methylation pathway in sporophyte and pollen development. The enzyme is essential for pollen differentiation and function. Isoform PAPS1 and RDR6 function are required for transmitting-tract development) [Zhang 2019]
Localisation in Arabidopsis thaliana: nucleus [Hunt 2000, Trost 2014, Zhang 2019]; nucleus (isoform PAPS1) [Czesnick 2016]; nucleus (isoform PAPS2) [Czesnick 2016]; nucleus (isoform PAPS4) [Czesnick 2016]
Source tissue in Arabidopsis thaliana: flower [Addepalli 2004]; leaf [Addepalli 2004, Trost 2014]; root [Addepalli 2004]; stem [Addepalli 2004]; petal [Trost 2014]; pollen [Zhang 2019]
Names used in Arabidopsis thaliana: poly(A) polymerase (PAP I) [Addepalli 2004]; poly(A) polymerase (PAP II) [Addepalli 2004]; poly(A) polymerase (PAP III) [Addepalli 2004]; poly(A) polymerase (PAP IV) [Addepalli 2004]; nuclear poly(A) polymerase 1 [Trost 2014]; PAPS1 [Trost 2014, Vi 2013]; PAPS4 [Vi 2013]; PAPS1 (isoform) [Czesnick 2016, Zhang 2019]; PAPS2 (isoform) [Czesnick 2016]; PAPS4 (isoform) [Czesnick 2016]; poly(A) polymerase [Czesnick 2016, Zhang 2019]

Protein in Cricetulus griseus: CHO fibroblasts [Edmonds 1982]
Reaction and mechanism in Cricetulus griseus: ATP + RNAn = diphosphate + RNAn+3'-A (mechanism) [Edmonds 1982]
Natural substrates and products in Cricetulus griseus: ATP + RNA -> ? (overview of biological function) [Edmonds 1982]
Substrates and products in Cricetulus griseus: ATP + RNA -> diphosphate + RNA(A)n (highly specific for ATP) [Edmonds 1982]; ATP + RNA -> diphosphate + RNA(A)n (Mn2+-activated enzymes are indifferent to primer length) [Edmonds 1982]; ATP + RNA -> diphosphate + RNA(A)n (primer required) [Edmonds 1982]; ATP + RNA -> diphosphate + RNA(A)n (no specificity for the 3'-terminal nucleotides) [Edmonds 1982]; ATP + RNA -> diphosphate + RNA(A)n (other nucleotides polymerized at less than 1% of the ATP rate) [Edmonds 1982]; ATP + RNA -> diphosphate + RNA(A)n (rather low specificity for primer) [Edmonds 1982]; overview on substrates and primers [Edmonds 1982]
Metals and ions in Cricetulus griseus: Mg2+ (divalent cation requirement may be fulfilled by Mn2+, Mg2+ or a combination of the two depending on the source of the enzyme) [Edmonds 1982]; Mn2+ (divalent cation requirement may be fulfilled by Mn2+, Mg2+ or a combination of the two depending on the source of the enzyme) [Edmonds 1982]; overview: ion requirements, poly(A) polymerases purified from different sources, and in some cases even from the same source, respond differently to the presence of Mg2+ and Mn2+ [Edmonds 1982]
Inhibitors (-) in Cricetulus griseus: 2'-dATP [Edmonds 1982]; 3'-dATP [Edmonds 1982]; CTP [Edmonds 1982]; diphosphate (noncompetitive to ATP and primer) [Edmonds 1982]; GTP [Edmonds 1982]; K+ (above 50 mM; KCl) [Edmonds 1982]; overview [Edmonds 1982]; N-ethylmaleimide [Edmonds 1982]; Na+ (above 50 mM; NaCl) [Edmonds 1982]; polyamines [Edmonds 1982]; Proflavine (only at very high levels) [Edmonds 1982]; rifamycin AF/013 (O-n-octyloxime of 3-formylrifamycin SV) [Edmonds 1982]; UTP [Edmonds 1982]
KM in Cricetulus griseus: 0.05 mM for ATP [Edmonds 1982]
Localisation in Cricetulus griseus: nucleus [Edmonds 1982]
Source tissue in Cricetulus griseus: CHO cell [Edmonds 1982]
Molecular weight in Cricetulus griseus: 45000-60000 Da (sedimentation analysis) [Edmonds 1982]; 145000-155000 Da (gel filtration) [Edmonds 1982]
pH range in Cricetulus griseus: 7-9 (active in this range) [Edmonds 1982]
Purification in Cricetulus griseus: overview: purification methods [Edmonds 1982]

Protein in Coturnix sp.: Quail [Edmonds 1982]
Reaction and mechanism in Coturnix sp.: ATP + RNAn = diphosphate + RNAn+3'-A (mechanism) [Edmonds 1982]
Natural substrates and products in Coturnix sp.: ATP + RNA -> ? (overview of biological function) [Edmonds 1982]
Substrates and products in Coturnix sp.: ATP + RNA -> diphosphate + RNA(A)n (highly specific for ATP) [Edmonds 1982]; ATP + RNA -> diphosphate + RNA(A)n (Mn2+-activated enzymes are indifferent to primer length) [Edmonds 1982]; ATP + RNA -> diphosphate + RNA(A)n (primer required) [Edmonds 1982]; ATP + RNA -> diphosphate + RNA(A)n (no specificity for the 3'-terminal nucleotides) [Edmonds 1982]; ATP + RNA -> diphosphate + RNA(A)n (other nucleotides polymerized at less than 1% of the ATP rate) [Edmonds 1982]; ATP + RNA -> diphosphate + RNA(A)n (adenosine 5'-(beta,gamma-methylene)triphosphate is efficiently polymerized into poly(A) with a polymerase from quail oviduct) [Edmonds 1982]; ATP + RNA -> diphosphate + RNA(A)n (rather low specificity for primer) [Edmonds 1982]; overview on substrates and primers [Edmonds 1982]
Metals and ions in Coturnix sp.: Mg2+ (divalent cation requirement may be fulfilled by Mn2+, Mg2+ or a combination of the two depending on the source of the enzyme) [Edmonds 1982]; Mn2+ (divalent cation requirement may be fulfilled by Mn2+, Mg2+ or a combination of the two depending on the source of the enzyme) [Edmonds 1982]; overview: ion requirements, poly(A) polymerases purified from different sources, and in some cases even from the same source, respond differently to the presence of Mg2+ and Mn2+ [Edmonds 1982]
Inhibitors (-) in Coturnix sp.: 2'-dATP [Edmonds 1982]; 3'-dATP [Edmonds 1982]; CTP [Edmonds 1982]; diphosphate (noncompetitive to ATP and primer) [Edmonds 1982]; GTP [Edmonds 1982]; K+ (above 50 mM; KCl) [Edmonds 1982]; overview [Edmonds 1982]; Na+ (above 50 mM; NaCl) [Edmonds 1982]; polyamines [Edmonds 1982]; Proflavine (only at very high levels) [Edmonds 1982]; rifamycin AF/013 (O-n-octyloxime of 3-formylrifamycin SV) [Edmonds 1982]; UTP [Edmonds 1982]
Localisation in Coturnix sp.: nucleus [Edmonds 1982]
Source tissue in Coturnix sp.: oviduct [Edmonds 1982]
pH range in Coturnix sp.: 7-9 (active in this range) [Edmonds 1982]
Purification in Coturnix sp.: overview: purification methods [Edmonds 1982]

Protein in Mesocricetus auratus: CHO fibroblasts [Pellicer 1978]
Substrates and products in Mesocricetus auratus: ATP + RNA -> diphosphate + RNA(A)n (highly specific for ATP; product: polymerase IIa: chain length of the product synthesized is independent of the primer concentration, polymerase IIb: the length of the product decreases when RNA concentration increases) [Pellicer 1978]; ATP + RNA -> diphosphate + RNA(A)n (primer required; product: polymerase IIa: chain length of the product synthesized is independent of the primer concentration, polymerase IIb: the length of the product decreases when RNA concentration increases) [Pellicer 1978]; ATP + RNA -> diphosphate + RNA(A)n (polymerase IIa and IIb utilize a variety of natural and synthetic RNAs as well as DNA as primer; product: polymerase IIa: chain length of the product synthesized is independent of the primer concentration, polymerase IIb: the length of the product decreases when RNA concentration increases) [Pellicer 1978]
Metals and ions in Mesocricetus auratus: Mg2+ (Mg2+ is inactive, maximum activity in presence of both Mn2+ and Mg2+) [Pellicer 1978]; Mn2+ (maximum activity in presence of both Mn2+ and Mg2+) [Pellicer 1978]; Mn2+ (optimal concentration: 4 mM (polymerase IIa), 4-8 mM (polymerase IIb)) [Pellicer 1978]
Inhibitors (-) in Mesocricetus auratus: 3'-dATP [Pellicer 1978]; CTP [Pellicer 1978]; diphosphate [Pellicer 1978]; GTP [Pellicer 1978]; K+ (above 50 mM; KCl) [Pellicer 1978]; not inhibitory: alpha-amanitin [Pellicer 1978]; N-ethylmaleimide [Pellicer 1978]; UTP [Pellicer 1978]
KM in Mesocricetus auratus: 0.03 mM for ATP (polymerase IIa, 37°C) [Pellicer 1978]; 0.05 mM for ATP (polymerase IIb, 37°C) [Pellicer 1978]
Subunits in Mesocricetus auratus: dimer (1 * 85000 + 1 * 60000, SDS-PAGE) [Pellicer 1978]
Molecular weight in Mesocricetus auratus: 60000 Da (1 * 85000 + 1 * 60000, SDS-PAGE) [Pellicer 1978]; 85000 Da (1 * 85000 + 1 * 60000, SDS-PAGE) [Pellicer 1978]; 145000 Da (polymerase IIa, gel filtration) [Pellicer 1978]; 155000 Da (polymerase IIb, gel filtration) [Pellicer 1978]
pH optimum in Mesocricetus auratus: 8 (polymerase IIa and IIb) [Pellicer 1978]
pH range in Mesocricetus auratus: 6-9 (pH 6: 47% (polymerase IIa) and 5% (polymerase IIb) of maximum activity, pH 9: 55% of maximum activity) [Pellicer 1978]
Purification in Mesocricetus auratus: polymerase IIa and IIb [Pellicer 1978]

Protein in Pseudomonas putida: studied in [Blakesley 1975]
Substrates and products in Pseudomonas putida: ATP + RNA -> diphosphate + RNA(A)n (primer: mixture of tRNA) [Blakesley 1975]; ATP + RNA -> diphosphate + RNA(A)n (primer required) [Blakesley 1975]; ATP + RNA -> diphosphate + RNA(A)n (poly(A) and poly(C) minimally effective) [Blakesley 1975]; ATP + RNA -> diphosphate + RNA(A)n (no primer: poly(dT)) [Blakesley 1975]; ATP + RNA -> diphosphate + RNA(A)n (primer: oligonucleotides A-A-A-A and A-A-A) [Blakesley 1975]; ATP + RNA -> diphosphate + RNA(A)n (no primer: poly(U)) [Blakesley 1975]; CTP + RNA -> diphosphate + ? (12% of the activity with ATP, adenylyltransferase A) [Blakesley 1975]
Metals and ions in Pseudomonas putida: Mg2+ (more active in presence of Mg2+ than Mn2+) [Blakesley 1975]; Mn2+ (more active in presence of Mg2+ than Mn2+) [Blakesley 1975]
Inhibitors (-) in Pseudomonas putida: 3'-dATP [Blakesley 1975]; cordycepin [Blakesley 1975]; diphosphate [Blakesley 1975]; Poly(dT) [Blakesley 1975]; Poly(U) [Blakesley 1975]; Rifamycin derivatives (some derivatives are effective, others not) [Blakesley 1975]
Ki in Pseudomonas putida: 0.6-1 mM for 3'-dATP [Blakesley 1975]; 4-10 mM for Poly(U) [Blakesley 1975]; 4-10 mM for Poly(dT) [Blakesley 1975]
Localisation in Pseudomonas putida: particle-bound [Blakesley 1975]
Molecular weight in Pseudomonas putida: 58000 Da [Blakesley 1975]; 185000 Da (adenylyltransferase A, glycerol density gradient sedimentation) [Blakesley 1975]
pH optimum in Pseudomonas putida: 9.5 (adenylyltransferase A) [Blakesley 1975]
Storage in Pseudomonas putida: -20°C, stable for at least 3 months [Blakesley 1975]
Purification in Pseudomonas putida: adenylyltransferase A and B [Blakesley 1975]

References:
[Mans 1971] Mans, K.J.; Walter, T.J. Transfer RNA-primed oligoadenylate synthesis in maize seedlings. II. Primer, substrate and metal specificities and size of product (1971), Biochim. Biophys. Acta, 247, 113-121.
[Edmonds 1982] Edmonds, M. Poly(A) adding enzymes (1982), The Enzymes,3rd Ed. (Boyer,P. D. ,ed. ), 15, 217-244.
[Moss 1975] Moss, B.; Rosenblum, E.N.; Gershowitz, A. Characterization of a polyriboadenylate polymerase from vaccinia virions (1975), J. Biol. Chem., 250, 4722-4729.
[Rose 1976a] Rose, K.M.; Jacob, S.T. Nuclear poly(A) polymerase from rat liver and a hepatoma. Comparison of properties, molecular weights and amino acid compositions (1976), Eur. J. Biochem., 67, 11-21.
[Nevins 1977] Nevins, J.R.; Joklik, W.K. Isolation and partial characterization of the poly(A) polymerases from HeLa cells infected with vaccinia virus (1977), J. Biol. Chem., 252, 6939-6947.
[Abraham 1978] Abraham, A.K.; Jacob, S.T. Hydrolysis of poly (A) to adenine nucleotides by purified poly (A) polymerase (1978), Proc. Natl. Acad. Sci. USA, 75, 2085-2087.
[Rose 1975] Rose, K.M.; Morris, H.P.; Jacob, S.T. Mitochondrial poly(A) polymerase from a poorly differentiated hepatoma: purification and characteristics (1975), Biochemistry, 14, 1025-1032.
[Kurl 1988] Kurl, R.N.; Holmes, S.C.; Verney, E.; Sidransky, H. Nuclear envelope glycoprotein with poly(A) polymerase activity of rat liver: isolation, characterization, and immunohistochemical localization (1988), Biochemistry, 27, 8974-8980.
[Pellicer 1978] Pellicer, A.; Salas, J.; Salas, M.L. Characterization of two poly(A) polymerases from cultured hamster fibroblasts (1978), Biochim. Biophys. Acta, 519, 149-162.
[Antoniades 1978] Antoniades, D.; Antonoglou, O. Poly(A) polymerases of rat liver nuclei. Purification and specificity (1978), Biochim. Biophys. Acta, 519, 447-460.
[Jacob 1974a] Jacob, S.T.; Rose, K.M. Inhibition of poly(A) polymerase by rifamycin derivatives (1974), Nucleic Acids Res., 1, 1549-1559.
[Blakesley 1975] Blakesley, R.W.; Boezi, J.A. A kinetic and structural characterization of adenosine-5-triphosphate: ribonucleic acid adenylyltransferase from Pseudomonas putida (1975), Biochim. Biophys. Acta, 414, 133-145.
[Jacob 1974b] Jacob, S.T.; Rose, K.M.; Morris, H.P. Expression of purified mitochondrial poly(A)polymerase of hepatomas by an endogenous primer from liver. (1974), Biochim. Biophys. Acta, 361, 312-320.
[Rose 1976b] Rose, K.M.; Jacob, S.T. Inhibition of the polyadenylation reaction in vitro by polyamines (1976), Arch. Biochem. Biophys., 175, 748-753.
[Koch 1978] Koch, S.; Niessing, J. Mode of inhibition of nuclear poly(A)polymerase by 2-dATP and 3-dATP (1978), FEBS Lett., 96, 354-356.
[Hunt 2000] Hunt, A.G.; Meeks, L.R.; Forbes, K.P.; Das Gupta, J.; Mogen, B.D. Nuclear and chloroplast poly(A) polymerases from plants share a novel biochemical property (2000), Biochem. Biophys. Res. Commun., 272, 174-181.
[Addepalli 2004] Addepalli, B.; Meeks, L.R.; Forbes, K.P.; Hunt, A.G. Novel alternative splicing of mRNAs encoding poly(A) polymerases in Arabidopsis (2004), Biochim. Biophys. Acta, 1679, 117-128.
[Yoshizawa 2007] Yoshizawa, J.M.; Li, C.; Gershon, P.D. Saltatory forward movement of a poly(A) polymerase during poly(A) tail addition (2007), J. Biol. Chem., 282, 19144-19151.
[Moure 2006] Moure, C.M.; Bowman, B.R.; Gershon, P.D.; Quiocho, F.A. Crystal structures of the vaccinia virus polyadenylate polymerase heterodimer: insights into ATP selectivity and processivity (2006), Mol. Cell, 22, 339-349.
[Trost 2014] Trost, G.; Vi, S.L.; Czesnick, H.; Lange, P.; Holton, N.; Giavalisco, P.; Zipfel, C.; Kappel, C.; Lenhard, M. Arabidopsis poly(A) polymerase PAPS1 limits founder-cell recruitment to organ primordia and suppresses the salicylic acid-independent immune response downstream of EDS1/PAD4 (2014), Plant J., 77, 688-699.
[Vi 2013] Vi, S.L.; Trost, G.; Lange, P.; Czesnick, H.; Rao, N.; Lieber, D.; Laux, T.; Gray, W.M.; Manley, J.L.; Groth, D.; Kappel, C.; Lenhard, M. Target specificity among canonical nuclear poly(A) polymerases in plants modulates organ growth and pathogen response (2013), Proc. Natl. Acad. Sci. USA, 110, 13994-13999.
[Czesnick 2016] Czesnick, H.; Lenhard, M. Antagonistic control of flowering time by functionally specialized poly(A) polymerases in Arabidopsis thaliana (2016), Plant J., 88, 570-583 .
[Zhang 2019] Zhang, Y.; Ramming, A.; Heinke, L.; Altschmied, L.; Slotkin, R.K.; Becker, J.D.; Kappel, C.; Lenhard, M. The poly(A) polymerase PAPS1 interacts with the RNA-directed DNA-methylation pathway in sporophyte and pollen development (2019), Plant J., 99, 655-672 .